# TAX1BP3
Organism: Homo sapiens
Identifier: O14907
Protein name: Tax1-binding protein 3

Regulation collected from pathway and interaction resources:
1. NFYA+NFYB+NFYC complex activates TAX1BP3 [SPIKE; PMID 15647281]
2. Signalling regulators without a cited paper, each activates TAX1BP3: IFNGR1 [Cui2007, Wang]
3. Binding partners, no direction known: CNTN2 [Cui2007, Wang]; CTNNB1 [BioGRID, HINT, HPRD, IntAct; PMID 18835279, 12874278, 33961781, 20211142]; KCNJ4 [ELM, HINT, LMPID; PMID 19635485]; LIN7A [Cui2007, Wang]; TCEA2 [HPRD, SPIKE; PMID 16169070]

Intercellular roles and location: cell surface ligand, intracellular, ligand, plasma membrane, transmembrane